tri-(2-ethylhexyl)trimellitate
Gallus gallus, Comparative Toxicogenomics Database, MeSH C036101

Interactions in context:
- tri-(2-ethylhexyl)trimellitate binds to and results in increased activity of ESR1 protein (PMID 33049310)
